Published model iRS1597: Folate biosynthesis
Organism: Arabidopsis thaliana
15 reactions and 26 genes.
The model file names no subsystems; reactions are grouped by the subsystem or pathway that their identifiers have in BiGG, VMH, KEGG or MetaCyc, so a group may be only a fragment of its pathway.

reaction | equation | compartment | EC | gene rule | PMID
R00942_c: Tetrahydrofolate:L-glutamate gamma-ligase (ADP-forming) | ADP + Orthophosphate + Tetrahydrofolyl-[Glu](2) <=> ATP + L-Glutamate + Tetrahydrofolate | cytoplasm | - | GLA1 | -
R01716_c: chorismate:L-glutamine aminotransferase | L-Glutamate + 4-Amino-4-deoxychorismate => L-Glutamine + Chorismate | cytoplasm | - | emb1997 | -
R02237_c: 7,8-dihydropteroate:L-glutamate ligase (ADP-forming) | ADP + Orthophosphate + Dihydrofolate => ATP + L-Glutamate + Dihydropteroate | cytoplasm | - | - | -
R03067_c: 2-amino-4-hydroxy-6-hydroxymethyl-7,8-dihydropteridine-diphosphate:4-aminobenzoate 2-amino-4-hydroxydihydropteridine-6-methenyltransferase | Diphosphate + Dihydropteroate <=> 4-Aminobenzoate + 2-Amino-7,8-dihydro-4-hydroxy-6-(diphosphooxymethyl)pteridine | cytoplasm | - | AT4G30000 | -
R03066_c: 2-amino-4-hydroxy-6-hydroxymethyl-7,8-dihydropteridine:4-aminobenzoate 2-amino-4-hydroxydihydropteridine-6-methenyltransferase | 4-Aminobenzoate + 2-Amino-4-hydroxy-6-hydroxymethyl-7,8-dihydropteridine => H2O + Dihydropteroate | cytoplasm | - | - | -
R05553_c: 4-amino-4-deoxychorismate pyruvate-lyase | Pyruvate + H+ + 4-Aminobenzoate => 4-Amino-4-deoxychorismate | cytoplasm | - | ADCL | -
R04242_c | 2 H+ + 3 Tetrahydrofolyl-[Glu](n) => 3 Tetrahydrofolate + Poly-L-glutamate | cytoplasm | - | GGH3 or GGH2 | -
R05048_c: 2,5-Diaminopyrimidine nucleoside triphosphate mutase | 2,5-Diamino-6-(5'-triphosphoryl-3',4'-trihydroxy-2'-oxopentyl)- => 2,5-Diaminopyrimidine nucleoside triphosphate | cytoplasm | - | AT3G07270 | -
R05046_c: formamidopyrimidine nucleoside triphosphate amidohydrolase | Formate + 2 H+ + 2,5-Diaminopyrimidine nucleoside triphosphate => H2O + Formamidopyrimidine nucleoside triphosphate | cytoplasm | - | AT3G07270 | -
R00428_c: GTP 8,9-hydrolase | Formamidopyrimidine nucleoside triphosphate => H2O + GTP + H+ | cytoplasm | - | AT3G07270 | -
R04639_c: 2-Amino-4-hydroxy-6-(erythro-1,2,3-trihydroxypropyl) | 2,5-Diamino-6-(5'-triphosphoryl-3',4'-trihydroxy-2'-oxopentyl)- => H2O + 2-Amino-4-hydroxy-6-(erythro-1,2,3-trihydroxypropyl)dihydropteridine | cytoplasm | - | AT3G07270 | -
R04638_c: Dihydroneopterin triphosphate pyrophosphatase | H2O + 2-Amino-4-hydroxy-6-(erythro-1,2,3-trihydroxypropyl)dihydropteridine => Diphosphate + H+ + Dihydroneopterin phosphate | cytoplasm | - | UVH6 or (emb2411 and AT1G27880) or (RECQ4A and emb1507 and AT2G01440 and LOS4 and XPB2) or RECQL2 or FANCM or emb1688 or AT1G79890 or CHR5 or AT2G33730 or RAD54 or AT5G51280 or AT5G61140 or AT5G67630 | -
R04621_c: Dihydroneopterin monophosphate dephosphorylase | H2O + Dihydroneopterin phosphate => Orthophosphate + 2-Amino-4-hydroxy-6-(D-erythro-1,2,3-trihydroxypropyl)-7,8- | cytoplasm | - | UVH6 or (emb2411 and AT1G27880) or (RECQ4A and emb1507 and AT2G01440 and LOS4 and XPB2) or RECQL2 or FANCM or emb1688 or AT1G79890 or CHR5 or AT2G33730 or RAD54 or AT5G51280 or AT5G61140 or AT5G67630 | -
R03504_c: 2-amino-4-hydroxy-6-(D-erythro-1,2,3-trihydroxypropyl)-7,8-dihydropteridine glycolaldehyde-lyase | 2-Amino-4-hydroxy-6-(D-erythro-1,2,3-trihydroxypropyl)-7,8- => Glycolaldehyde + 2-Amino-4-hydroxy-6-hydroxymethyl-7,8-dihydropteridine | cytoplasm | - | FOLB1 | -
R03503_c: ATP:2-amino-4-hydroxy-6-hydroxymethyl-7,8-dihydropteridine | ATP + 2-Amino-4-hydroxy-6-hydroxymethyl-7,8-dihydropteridine => AMP + 2 H+ + 2-Amino-7,8-dihydro-4-hydroxy-6-(diphosphooxymethyl)pteridine | cytoplasm | - | AT4G30000 | -

Genes: AT3G07270, GLA1, emb1997, AT4G30000, FOLB1, GGH3, GGH2, UVH6, emb2411, AT1G27880, RECQ4A, emb1507, AT2G01440, LOS4, XPB2, RECQL2, FANCM, emb1688, AT1G79890, CHR5, AT2G33730, RAD54, AT5G51280, AT5G61140, AT5G67630, ADCL